Relations of Homo sapiens TMEM64 in Comparative Toxicogenomics Database, through Pathway Commons
Pathway Commons computed the links between genes from records about chemicals. Many just mean that two genes share a chemical or a treatment in the cited papers.

TMEM64 has its expression controlled by INS [PMID 28628672]; NOG [PMID 27188386]; PIK3CA [PMID 20453058].
TMEM64 is affected by 17alpha-ethynylestradiol [PMID 26865667]; 17beta-estradiol [PMID 18556351, 19167446, 23019147, 31614463, 32145629]; 3-isobutyl-1-methyl-7H-xanthine [PMID 28628672]; CGP 52608 [PMID 28238834]; Enterolactone [PMID 19167446]; N(alpha)-methyl-L-tryptophan [PMID 31054353]; Resveratrol [PMID 19167446]; aflatoxin B1 [PMID 27153756]; all-trans-retinoic acid [PMID 21934132, 23724009, 33167477]; belinostat [PMID 26272509, 27188386]; benzo[a]pyrene diol epoxide I [PMID 26238291]; bisphenol A [PMID 28628672]; cadmium atom [PMID 35301059]; coumestrol [PMID 19167446]; cyclosporin A [PMID 20106945, 25562108, 27989131]; dexamethasone [PMID 25047013, 28628672]; dicrotophos [PMID 28302478]; dorsomorphin [PMID 27188386]; doxorubicin [PMID 29803840]; entinostat [PMID 26272509, 27188386]; genistein [PMID 26865667]; indometacin [PMID 28628672]; methylarsonous acid [PMID 23487506]; methylmercury chloride [PMID 28001369]; nickel atom [PMID 24768652, 25583101].
TMEM64 is affected by panobinostat [PMID 26272509, 27188386]; quercetin [PMID 21632981]; sodium arsenite [PMID 34032870]; trichostatin A [PMID 24935251, 26272509, 27188386]; valproic acid [PMID 23179753, 24383497, 24935251, 25979313, 26272509, 27188386 and 2 more]; vorinostat [PMID 26272509, 27188386]; xylitol [PMID 32275922].
TMEM64 is in a complex with RORA.